Possible Homo sapiens genes, matched automatically to the figure's text: STAT3, IL6, LRP6, LRP5, CD4, CD24, CD47, APC, EPCAM, SMAD4, SMAD2, CTNNB1

Caption: Interactions of LCSCs influencing HCC. (A) The Wnt protein directly interacts with cell surface receptor Frizzled and LRP5/6 co-receptors for activation of the Wnt/β-catenin pathway. Immediately after, Dishevelled protein is activated and released, leading to the generation of destructive enzymatic complex (APC/Axin/GSK-3β) and inhibition of GSK-3β. Following accumulation and stabilization, β-catenin translocates from the cytoplasm to the nucleus and subsequently binds TCF/LEF proteins to activate transcription of downstream target genes, including MMP3, MMP7, ADAM10, Twist, Slug, Tiam1, c-Myc, cyclin D1, and Fibronectin. (B) Ligand binding to NOTCH leads to cleavage and release of the Notch intracellular domain (NICD), promoting transcription factor complex (CBF1/RBPjk/Su(H)/Lag1 (CSL)) translocation from the cytoplasm to nucleus and activation of downstream target genes. (C) Desert hedgehog (DHH), Indian hedgehog (IHH), or Sonic hedgehog (SHH), the ligands binding PTCH1 or PTCH2, promote SMO localization to primary cilium on the cell membrane. Subsequently, glioma-associated oncogene homolog (GLI), a transcription factor, translocates to the nucleus and activates transcription of downstream genes. (D) Interactions with ligand stabilize TβRI and TβRII, following which TβRII phosphorylates the GS domain of TβRI, leading to further activation. Subsequent recruitment of intracellular SMAD proteins and translocation to the nucleus stimulate downstream gene transcription. (E) DNA methylation transferase (DNMT1) and histone deacetylases (HDAC) act as key epigenetic regulatory factors for downstream gene transcription. (F) Enhancement of surface markers of LCSC populations, including EpCAM, CD133, CD44, CD24, CD13, CD90, and CD47. (G) Cancer-associated fibroblast (CAFs) and tumor-associated macrophages (TAMs) promote LCSC surface marker populations (IL-6 and STAT3) within the microenvironment.
Paper: Cancer Stem Cell Functions in Hepatocellular Carcinoma and Comprehensive Therapeutic Strategies. Yu-Chin Liu, et al. Cells. 2020 Jun;9(6):1331. PMC7349579, F2
Pathway figure: Interactions of LCSCs influencing HCC
